RHEA:16137: 3''-deamino-3''-oxonicotianamine reductase

Enzyme classification: EC 1.1.1.285, 3''-deamino-3''-oxonicotianamine reductase
Equation: 2'-deoxymugineate + NADP(+) = 3''-deamino-3''-oxonicotianamine + NADPH + H(+)
Left side:
- 2'-deoxymugineate: CHEBI:58487; formula C12H19N2O7, charge -1; SMILES O=C([O-])[C@H](CC[NH+]1CC[C@H]1C(=O)[O-])[NH2+]CC[C@H](O)C(=O)[O-]
- NADP(+) [NADP(3−)]: CHEBI:58349; formula C21H25N7O17P3, charge -3; SMILES NC(=O)c1ccc[n+]([C@@H]2O[C@H](COP(=O)([O-])OP(=O)([O-])OC[C@H]3O[C@@H](n4cnc5c(N)ncnc54)[C@H](OP(=O)([O-])[O-])[C@@H]3O)[C@@H](O)[C@H]2O)c1
Right side:
- 3''-deamino-3''-oxonicotianamine [3''-deamino-3''-oxonicotianaminium(1−)]: CHEBI:58685; formula C12H17N2O7, charge -1; SMILES O=C([O-])C(=O)CC[NH2+][C@@H](CC[NH+]1CC[C@H]1C(=O)[O-])C(=O)[O-]
- NADPH [NADPH(4−)]: CHEBI:57783; formula C21H26N7O17P3, charge -4; SMILES NC(=O)C1=CN([C@@H]2O[C@H](COP(=O)([O-])OP(=O)([O-])OC[C@H]3O[C@@H](n4cnc5c(N)ncnc54)[C@H](OP(=O)([O-])[O-])[C@@H]3O)[C@@H](O)[C@H]2O)C=CC1
- H(+) [hydron]: CHEBI:15378; formula H, charge 1; SMILES [H+]
Reaction SMILES (left to right): O=C([O-])[C@H](CC[NH+]1CC[C@H]1C(=O)[O-])[NH2+]CC[C@H](O)C(=O)[O-].NC(=O)C1=CC=C[N+]([C@@H]2O[C@H](COP(=O)([O-])OP(=O)([O-])OC[C@H]3O[C@@H](N4C=NC5=C4N=CN=C5N)[C@H](OP(=O)([O-])[O-])[C@@H]3O)[C@@H](O)[C@H]2O)=C1>>O=C([O-])C(=O)CC[NH2+][C@@H](CC[NH+]1CC[C@H]1C(=O)[O-])C(=O)[O-].NC(=O)C1=CN([C@@H]2O[C@H](COP(=O)([O-])OP(=O)([O-])OC[C@H]3O[C@@H](N4C=NC5=C4N=CN=C5N)[C@H](OP(=O)([O-])[O-])[C@@H]3O)[C@@H](O)[C@H]2O)C=CC1.[H+]
Status: approved, chemically balanced.
Gene Ontology function: GO:0033707 3''-deamino-3''-oxonicotianamine reductase activity
Cross-references: MetaCyc 1.1.1.285-RXN; KEGG R07142

Enzymes curated in Swiss-Prot (6 proteins, 4 organisms):
- Hordeum vulgare (Barley): DMAS1, Deoxymugineic acid synthase 1 (Q0PCF4; experimental; PMID:16667646, PMID:16926158)
- Oryza sativa subsp. japonica (Rice): DMAS1, Deoxymugineic acid synthase 1 (Q10PE7; experimental; PMID:16926158)
- Triticum aestivum (Wheat): DMAS1-B, Deoxymugineic acid synthase 1-B (A0A1D5XGW0; by similarity); DMAS1-D, Deoxymugineic acid synthase 1-D (A0A1X9QHJ0; by similarity); DMAS1-A, Deoxymugineic acid synthase 1-A (W5DYE3; experimental; PMID:16926158)
- Zea mays (Maize): DMAS1, Deoxymugineic acid synthase 1 (B4F9A4; experimental; PMID:16926158)

Literature: PMID:16667646
